MNXR169184: reaction in the MetaNetX namespace

Reaction: GDP + a ganglioside Fuc-GM1 + H(+) = GDP-beta-L-fucose + a ganglioside GM1
Mass and charge balanced.

The same reaction in each source database:
- Rhea 48292: a ganglioside GM1 + GDP-beta-L-fucose = a ganglioside Fuc-GM1 + GDP + H(+)
